Organism: Drosophila melanogaster

Steps in order:

(1) Binding
Fu + CKI-alpha (CkIalpha) + Cos2 + Ci + GSK3 (sgg) + PKA catalytic subunit (Pka-C1) + CKI-epsilon (dco) => Cos2:Fu:Ci:PKA:GSK3:CKI {form 3}
Compartment: cytoplasm
Where:
  Cos2:Fu:Ci:PKA:GSK3:CKI {form 3} = complex of CKI-epsilon (dco), PKA catalytic subunit (Pka-C1), Fu, GSK3 (sgg), Ci, CKI-alpha (CkIalpha), Cos2
Evidence (PubMed): 16596340, 15803137, 15691767
Leads to: step 2

(2) Phosphorylation reaction
Ci => Ci {phosphorylated at 892, phosphorylated at 856, phosphorylated at 838}
Compartment: cytoplasm
Enzyme or catalyst: PKA catalytic subunit (Pka-C1)
Evidence (PubMed): 16596340, 15803137, 15205520, 10557210, 9482888, 10409506
Leads to: step 3

(3) Phosphorylation reaction
Ci {phosphorylated at 892, phosphorylated at 856, phosphorylated at 838} => Ci {phosphorylated at 884, phosphorylated at 852, phosphorylated at 892, phosphorylated at 856, phosphorylated at 838, phosphorylated at 888}
Compartment: cytoplasm
Enzyme or catalyst: GSK3 (sgg)
Evidence (PubMed): 15803137, 16596340, 11912487, 15205520, 11955435
Leads to: step 4

(4) Phosphorylation reaction
Ci {phosphorylated at 888, phosphorylated at 884, phosphorylated at 852, phosphorylated at 892, phosphorylated at 856, phosphorylated at 838} => Ci {phosphorylated at 844, phosphorylated at 841, phosphorylated at 888, phosphorylated at 884, phosphorylated at 852, phosphorylated at 892, phosphorylated at 856, phosphorylated at 838, phosphorylated at 855, phosphorylated at 895, phosphorylated at 862, phosphorylated at 859}
Compartment: cytoplasm
Enzyme or catalyst: CKI-alpha (CkIalpha) | CKI-epsilon (dco)
Evidence (PubMed): 15803137, 16596340, 15205520, 16326393, 11955435
Leads to: step 5

(5) Binding
SCF ubiquitin ligase complex {form 3} [cytosol] + Ci {phosphorylated at 859, phosphorylated at 844, phosphorylated at 841, phosphorylated at 888, phosphorylated at 884, phosphorylated at 852, phosphorylated at 892, phosphorylated at 856, phosphorylated at 838, phosphorylated at 855, phosphorylated at 895, phosphorylated at 862} [cytoplasm] => Ci:SCF ubiquitin ligase complex {form 3} [cytosol]
Where:
  SCF ubiquitin ligase complex {form 3} = complex of Slmb, SkpA, Cul1, Roc1a
  Ci:SCF ubiquitin ligase complex {form 3} = complex of SCF ubiquitin ligase complex {form 3}, Ci {phosphorylated at 859, phosphorylated at 844, phosphorylated at 841, phosphorylated at 888, phosphorylated at 884, phosphorylated at 852, phosphorylated at 892, phosphorylated at 856, phosphorylated at 838, phosphorylated at 855, phosphorylated at 895, phosphorylated at 862}
Evidence (PubMed): 16596340, 17925225, 15803137, 17102630
Leads to: step 6

(6) Ubiquitination
Ci {phosphorylated at 855, phosphorylated at 895, phosphorylated at 862, phosphorylated at 844, phosphorylated at 841, phosphorylated at 888, phosphorylated at 884, phosphorylated at 852, phosphorylated at 892, phosphorylated at 856, phosphorylated at 838, phosphorylated at 859} => Ci_Ub {phosphorylated at 859, phosphorylated at 844, phosphorylated at 841, phosphorylated at 888, phosphorylated at 884, phosphorylated at 852, phosphorylated at 892, phosphorylated at 856, phosphorylated at 838, ubiquitinated, phosphorylated at 855, phosphorylated at 895, phosphorylated at 862}
Compartment: cytoplasm
Enzyme or catalyst: SCF ubiquitin ligase complex {form 3} [cytosol]
Evidence (PubMed): 16596340, 15803137
Leads to: step 7

(7) Cleavage
Ci_Ub {ubiquitinated, phosphorylated at 855, phosphorylated at 895, phosphorylated at 862, phosphorylated at 859, phosphorylated at 844, phosphorylated at 841, phosphorylated at 888, phosphorylated at 884, phosphorylated at 852, phosphorylated at 892, phosphorylated at 856, phosphorylated at 838} [cytoplasm] => CiR [cytosol] + SCF ubiquitin ligase complex {form 3} [cytosol]
Enzyme or catalyst: 26S proteasome [cytosol]
Evidence (PubMed): 15803137, 9215627, 15205520, 11731473

Members (11): CkIalpha, Cul1, Pka-C1, Roc1a, SkpA, ci, cos, dco, fu, sgg, slmb

Name of the pathway: Ci processing signaling ( Hedgehog signaling pathway )
INOH (Pathway Commons 12) MI0035857

Evidence (PubMed): 15205520, 15803137, 18379584